Pathway figure: Role of the UPR in regulating Msb2p cleavage and activation of the filamentous-growth pathway
Paper: Role of the Unfolded Protein Response in Regulating the Mucin-Dependent Filamentous-Growth Mitogen-Activated Protein Kinase Pathway. Hema Adhikari, et al. Mol Cell Biol. 2015 Apr;35(8):1414-1432. PMC4372694, F8
Possible Homo sapiens genes, matched automatically to the figure's text: MAPK1, MAPK8, MAPK9, MAPK13, MAPK11, MAPK12, MAPK14, MAPK3, MAPK10

Caption: Role of the UPR in regulating Msb2p cleavage and activation of the filamentous-growth pathway. (Left) During growth in glucose-replete conditions, Msb2p is fully glycosylated. As a result, Msb2p is not efficiently processed and MAPK activity is low. (Right) During growth in poor carbon sources (like galactose) or in cells experiencing a protein glycosylation deficiency, Msb2p becomes underglycosylated. Underglycosylated Msb2p is recognized by Ire1p, a major regulator of the UPR. Ire1p regulates expression of YPS1 (dashed arrow), resulting in elevated cleavage of Msb2p and activation of the filamentous-growth pathway. The proteolytically processed form of Msb2p is turned over by Rsp5p and ESCRT to attenuate the filamentous-growth pathway.
